Pathway figure: Ratiometric quorum sensing governs the trade-off between bacterial vertical and horizontal antibiotic resistance propagation
Paper: Ratiometric quorum sensing governs the trade-off between bacterial vertical and horizontal antibiotic resistance propagation. Alvaro Banderas, et al. PLoS Biol. 2020 Aug;18(8):e3000814. PMC7449403, F1

Caption: (A) Possible topological structures of pheromone sensing in pCF10. Plasmids that perceive cCF10 pheromone (blue balls) from either donors or recipients (left) and consequently activate the pathway in proportion to the total population density (QS) are less efficient at mating than variants that minimize the production of endogenous cCF10 (center, MS). The present-day topological structure involves the presence of an antagonistic extracellular pheromone (iCF10, right). Pheromones cCF10 (blue balls) and iCF10 (red triangles) accumulate in proportion to recipients and donors, respectively. (B) The population parameter disentanglement capabilities of pCF10 might provide a function of iCF10; [D] (left), [R] (center), and [R+D] (right) are sensed differently by each one of the signaling schemes. Contrary to QS and MS, only the RS (green) scheme can distinguish specifically meaningful changes in recipient availability from simple fluctuations in crowding. (C) The mating system of E. faecalis. The pCF10 plasmid in donor cells encodes “mating” (preconjugative) functions involved in self-incompatibility (red), which allows avoidance of nonproductive donor–donor interactions in at least three ways. First, by Sec10 (encoded by prgA) activity, which minimizes interactions of the neighboring cell-wall–associated aggregation substance (Asc10, coded by the prgB gene) with LTA in the cell walls of other donors (not shown) by steric hindrance [] and keeps those interactions specific for the LTA in recipients (shown). Second, by prgY, which restricts production of the cCF10 pheromone (blue) [], a secreted product of the normal processing of a protein encoded by the ccfA gene, encoded in the genome which serves as the main cue used for activation. Finally, by secreting the iCF10 pheromone, which antagonizes the effect of cCF10 at the signal integration level (yellow) through competitive binding to the PrgX transcription factor. PrgZ is responsible for pheromone binding along with internalization by the native Opp system (gray) [,]. In this study, the pathway’s response was quantified by measuring Asc10-dependent phenotypes, such as adherence to surfaces and sexual aggregate formation, and by monitoring the expression of a GFP reporter cotranscribed with the prgB gene []. The reporter’s RBS (white box on transcript) is identical to that of prgB. Functions further downstream of prgB (including the conjugation machinery) are not shown. ccfA, cCF10 pheromone gene; [D], donor concentration; GFP, green fluorescent protein; LTA, lipoteichoic acid; MS, mate sensing; Opp, oligopeptide permease; Prg, pheromone responding gene; [R], recipient concentration; RBS, ribosome binding site; [R+D], total population concentration; RS, ratio sensing; QS, quorum sensing; Sec10, surface exclusion from pCF10.
